Pigp, phosphatidylinositol glycan anchor biosynthesis, class P (Mus musculus)
============================================================

Lipid-related gene in the LIPID MAPS Proteome Database (LMP006364). Gene ID 56176. UniProt Q9JHG1, Q6P8Q9.

Synonyms: Dcrc; Dscr5
Map Location: 16 16 C3-C4
GO process: GPI anchor biosynthetic process (IMP)
GO component: endoplasmic reticulum (IDA); glycosylphosphatidylinositol-N-acetylglucosaminyltransferase (GPI-GnT) complex (ISO)
Domains: PIG-P; Phosphatidylinositol N-acetylglucosaminyltransferase, GPI19/PIG-P subunit